Doxorubicin
Sus scrofa, Comparative Toxicogenomics Database, MeSH D004317

Doxorubicin results in increased activity of protein:
- MMP1, MMP14, MMP2, MMP9 (PMID 19782292)

Doxorubicin results in increased expression of mRNA:
- MMP1, MMP14, MMP2, MMP9 (PMID 19782292)

Doxorubicin results in decreased expression of protein:
- GJA1, TNNT2 (PMID 32877659)

Doxorubicin results in increased expression of protein:
- HSPA1A (PMID 15810080)

Doxorubicin results in decreased expression of mRNA:
- TNF (PMID 15810080)

Effects on cell and tissue processes:
- Doxorubicin results in increased negative regulation of cardiac muscle contraction, in Heart (PMID 32877659)
- Doxorubicin results in increased negative regulation of metabolic process, in Heart (PMID 32877659)
- Doxorubicin results in decreased voltage-gated calcium channel activity involved in regulation of cytosolic calcium levels, in Heart (PMID 32877659)
